A compound

[Properties]
  Formula: C18H36O3
  Exact mass: 300.2664
  Mol weight: 300.48

[Reactions]
  this compound <=> (9Z)-Octadecenoic acid + H2O (R02813, EC 4.2.1.53)

[Classification]
  Lipids > FA  Fatty acyls > FA02 Octadecanoids > FA0200 Other Octadecanoids

This compound is (R)-10-Hydroxystearate.
KEGG compound C03195
Also called: (R)-10-Hydroxystearic acid; (R)-10-Hydroxyoctadecanoic acid

[Cross-references]
  CAS: 638-26-6
  PubChem: 6072
  ChEBI: 15683 33197
  LIPIDMAPS: LMFA02000237
  PDB-CCD: WAD[PDBj]
  NIKKAJI: J95.428D
